Organism: Aquifex aeolicus (strain VF5)

Sub-pathway: L-histidine from 5-phospho-alpha-D-ribose 1-diphosphate
Step 1 of 9: ATP phosphoribosyltransferase, gene hisG (aq_1613), UniProt O67543, EC 2.4.2.17
  1-(5-phospho-beta-D-ribosyl)-ATP + diphosphate = 5-phospho-alpha-D-ribose 1-diphosphate + ATP [RHEA:18473]
  Location: Cytoplasm
  Function: Catalyzes the condensation of ATP and 5-phosphoribose 1-diphosphate to form N'-(5'-phosphoribosyl)-ATP (PR-ATP). Has a crucial role in the pathway because the rate of histidine biosynthesis seems to be controlled primarily by regulation of HisG enzymatic activity (By similarity).
Step 1 of 9: ATP phosphoribosyltransferase regulatory subunit, gene hisZ (aq_1155), UniProt O67223
  Location: Cytoplasm
  Function: Required for the first step of histidine biosynthesis. May allow the feedback regulation of ATP phosphoribosyltransferase activity by histidine (By similarity).
Step 2 of 9: Histidine biosynthesis bifunctional protein HisIE, gene hisI (aq_1968), UniProt O67780, EC 3.5.4.19, 3.6.1.31
  1-(5-phospho-beta-D-ribosyl)-ATP + H2O = 1-(5-phospho-beta-D-ribosyl)-5'-AMP + diphosphate + H(+) [RHEA:22828]
  1-(5-phospho-beta-D-ribosyl)-5'-AMP + H2O = 1-(5-phospho-beta-D-ribosyl)-5-[(5-phospho-beta-D-ribosylamino)methylideneamino]imidazole-4-carboxamide [RHEA:20049]
  Location: Cytoplasm
Step 3 of 9: Histidine biosynthesis bifunctional protein HisIE, gene hisI (aq_1968), UniProt O67780, EC 3.5.4.19, 3.6.1.31
  1-(5-phospho-beta-D-ribosyl)-ATP + H2O = 1-(5-phospho-beta-D-ribosyl)-5'-AMP + diphosphate + H(+) [RHEA:22828]
  1-(5-phospho-beta-D-ribosyl)-5'-AMP + H2O = 1-(5-phospho-beta-D-ribosyl)-5-[(5-phospho-beta-D-ribosylamino)methylideneamino]imidazole-4-carboxamide [RHEA:20049]
  Location: Cytoplasm
Step 4 of 9: 1-(5-phosphoribosyl)-5-[(5-phosphoribosylamino)methylideneamino] imidazole-4-carboxamide isomerase, gene hisA (aq_1303), UniProt O67328, EC 5.3.1.16
  1-(5-phospho-beta-D-ribosyl)-5-[(5-phospho-beta-D-ribosylamino)methylideneamino]imidazole-4-carboxamide = 5-[(5-phospho-1-deoxy-D-ribulos-1-ylimino)methylamino]-1-(5-phospho-beta-D-ribosyl)imidazole-4-carboxamide [RHEA:15469]
  Location: Cytoplasm
Step 5 of 9: Imidazole glycerol phosphate synthase subunit HisF, gene hisF (aq_181), UniProt O66567, EC 4.3.2.10
  5-[(5-phospho-1-deoxy-D-ribulos-1-ylimino)methylamino]-1-(5-phospho-beta-D-ribosyl)imidazole-4-carboxamide + L-glutamine = D-erythro-1-(imidazol-4-yl)glycerol 3-phosphate + 5-amino-1-(5-phospho-beta-D-ribosyl)imidazole-4-carboxamide + L-glutamate + H(+) [RHEA:24793]
  Location: Cytoplasm
  Function: IGPS catalyzes the conversion of PRFAR and glutamine to IGP, AICAR and glutamate. The HisF subunit catalyzes the cyclization activity that produces IGP and AICAR from PRFAR using the ammonia provided by the HisH subunit (By similarity).
Step 5 of 9: Imidazole glycerol phosphate synthase subunit HisH, gene hisH (aq_732), UniProt O66943, EC 4.3.2.10, 3.5.1.2
  5-[(5-phospho-1-deoxy-D-ribulos-1-ylimino)methylamino]-1-(5-phospho-beta-D-ribosyl)imidazole-4-carboxamide + L-glutamine = D-erythro-1-(imidazol-4-yl)glycerol 3-phosphate + 5-amino-1-(5-phospho-beta-D-ribosyl)imidazole-4-carboxamide + L-glutamate + H(+) [RHEA:24793]
  L-glutamine + H2O = L-glutamate + NH4(+) [RHEA:15889]
  Location: Cytoplasm
  Function: IGPS catalyzes the conversion of PRFAR and glutamine to IGP, AICAR and glutamate. The HisH subunit catalyzes the hydrolysis of glutamine to glutamate and ammonia as part of the synthesis of IGP and AICAR. The resulting ammonia molecule is channeled to the active site of HisF (By similarity).
Step 6 of 9: Imidazoleglycerol-phosphate dehydratase, gene hisB (aq_039), UniProt O66455, EC 4.2.1.19
  D-erythro-1-(imidazol-4-yl)glycerol 3-phosphate = 3-(imidazol-4-yl)-2-oxopropyl phosphate + H2O [RHEA:11040]
  Location: Cytoplasm
  Evidence for the pathway: by sequence model
Step 7 of 9: Histidinol-phosphate aminotransferase, gene hisC (aq_2084), UniProt O67857, EC 2.6.1.9
  L-histidinol phosphate + 2-oxoglutarate = 3-(imidazol-4-yl)-2-oxopropyl phosphate + L-glutamate [RHEA:23744]
  Cofactors: pyridoxal 5'-phosphate
  Evidence for the pathway: by sequence model
Step 9 of 9: Histidinol dehydrogenase, gene hisD (aq_782), UniProt O66976, EC 1.1.1.23
  L-histidinol + 2 NAD(+) + H2O = L-histidine + 2 NADH + 3 H(+) [RHEA:20641]
  Cofactors: Zn(2+)
  Function: Catalyzes the sequential NAD-dependent oxidations of L-histidinol to L-histidinaldehyde and then to L-histidine.

Pathway: L-histidine biosynthesis (amino-acid biosynthesis) in Aquifex aeolicus (strain VF5).
